Pathway figure: Pathways of trimethylamine-N-oxide (TMAO) production
Paper: Uremic toxins mediate kidney diseases: the role of aryl hydrocarbon receptor. Hongyan Xie, et al. Cell Mol Biol Lett. 2024;29(NA). PMC10943832, F3

Caption: Pathways of trimethylamine-N-oxide (TMAO) production. Foods are enriched in TMAO precursors (choline, carnitine and betaine) or TMAO itself. Choline can be metabolized to trimethylamine (TMA) by the choline-utilizing TMA lyase (CutC/D). L-carnitine can be metabolized to TMA by the carnitine Rieske-type oxygenase/reductase (CntA/B). YeaW and YeaX, the homologs of CntA/B, can also metabolize choline, carnitine and betaine to generate TMA. The above processes occur in the microbiota. TMA produced in the gut is absorbed into the blood and transported to the liver, where flavin monooxygenase 3 (FMO3) catalyzes TMA into TMAO. Dietary TMAO can bypass processing by the gut microbiota before intestinal absorption
